Pathway figure: Osteoclastogenesis
Paper: Ginseng saponins and the treatment of osteoporosis: mini literature review. Muhammad Hanif Siddiqi, et al. J Ginseng Res. 2013 Jul;37(3):261-268. PMC3818951, F1
Possible Homo sapiens genes, matched automatically to the figure's text: RB1, TRAF6, MITF, CTSK, 100187907

Caption: Osteoclastogenesis. Proposed model of a ginsenoside inhibiting the binding of receptor activator of nuclear factor kappa-B ligand (RANKL) to receptor activator of nuclear factor kappa-B (RANK) and melatonin receptor type 1A, matrix metallopeptidase (MMP) by binding with RANK or RANKL. This decreases the response of RANKL, reduces the induction of MMP-9, and blocks the RANKL, RANK signaling pathway. RANKL binds to RANK, so tumor necrosis factor-receptor-associated factor-6 (TRAF6) binds to RANK and plays a key role in osteoclast differentiation by regulating and activating downstream signaling pathways, such as the nuclear factor-kappa B (NF-κB) pathway, the inhibitor of NF-κB kinase (INK) pathway, the c-Jun N-terminal kinase (JNK) pathway and the p38 pathway. These pathways ultimately prop up osteoclast differentiation and bone resorption by stimulating different transcriptional factors such as activator protein-1 (AP1) and NF-κB pathways. It is not clear how these factors are activated by TRAF6 and cause bone resorption by activating osteoclast specific markers, such as tartrate-resistant acid phosphatase (TRAP), cathepsin (CTSK), β3 integrin and calcitonin receptors (CTR). MMPs, and in particular MMP-9, are responsible for bone resorption, which is extremely articulated in osteoclasts, are stimulated by the action of RANKL signaling pathways and influence osteoclast differentiation and bone resorption . C-K, compound K; PNS, Panax notoginseng saponins; OPG, osteoprotegerin; NIK, NF-kappa-B-inducing kinase; MEK, mitogen-activated protein kinase kinase; AMPK, AMP-activated protein kinase; IKK, inhibitor of nuclear factor kappa-B kinase; PKD, protein kinase D; NFAT, nuclear factor of activated T-cell.
